Organism: Homo sapiens
General function: Involved in signal transducer activity
Specific function: Guanine nucleotide-binding proteins (G proteins) are involved as modulators or transducers in various transmembrane signaling systems. G(k) is the stimulatory G protein of receptor- regulated K(+) channels
Domains: G-alpha (PF00503)

Associated metabolites:
Guanosine triphosphate; Guanosine diphosphate; Guanosine monophosphate

Gene Ontology:
Function: gtp binding; guanyl ribonucleotide binding; guanyl nucleotide binding; purine nucleotide binding; signal transducer activity; molecular transducer activity; binding; nucleotide binding
Process: g-protein coupled receptor protein signaling pathway; cell surface receptor linked signaling pathway; signaling pathway; signaling; signal transduction; regulation of cellular process; regulation of biological process; biological regulation

References:
PMID 15489334, PMID 18083107, PMID 19534553, PMID 2834384, PMID 3109953, PMID 3120178, PMID 2452165, PMID 3132707, PMID 2440724

Protein: Guanine nucleotide-binding protein G(k) subunit alpha (gene GNAI3, UniProt P08754, HMDBP11461, locus 1p13); also called G(i) alpha-3